Possible Homo sapiens genes, matched automatically to the figure's text: CD44, TPX2, NEDD1, GRB2

Caption: Schematic representation of RHAMM signaling pathways and intracellular functions. Extracellularly, RHAMM interacts with HA and proteoglycans through its association with the cell surface receptor CD44, facilitating the activation of downstream signaling cascades such as the Ras–Raf–MEK–ERK pathway. This activation promotes cell growth, survival, and angiogenesis, and enhances migration and invasion capabilities. Additionally, growth factor receptors and G-protein-coupled receptors (GPCRs) further modulate ERK signaling through GRB2, SOS, and β-arrestin-mediated pathways. Intracellularly, RHAMM functions as a microtubule-associated protein (MAP), playing a pivotal role in mitotic spindle assembly and stabilization. It forms complexes with TPX2, Aurora kinase A (AurA), NEDD1, and γ-TuRC, ensuring proper spindle formation and chromosome segregation during cell division. RHAMM also interacts with proteins such as BRCA1, influencing centrosome dynamics, genomic stability, and cell cycle progression. Together, these extracellular and intracellular roles underscore RHAMM’s multifaceted contributions to tumor progression and metastasis
Paper: Targeting RHAMM in Cancer: Crosstalk with Non-Coding RNAs and Emerging Therapeutic Strategies Including Peptides, Oligomers, Antibodies, and Vaccines. Dong Oh Moon, et al. Int J Mol Sci. 2025 Aug;26(15). PMC12346605, F2
Pathway figure: RHAMM signaling pathways and intracellular functions
